Iron-sulfur cluster biosynthesis in Escherichia coli O8 (strain IAI1)

Class: Cofactor biosynthesis

Member: Cysteine desulfurase IscS, gene iscS (ECIAI1_2582), UniProt B7M7N3, EC 2.8.1.7
  (sulfur carrier)-H + L-cysteine = (sulfur carrier)-SH + L-alanine [RHEA:43892]
  Cofactors: pyridoxal 5'-phosphate
  Location: Cytoplasm
  Function: Master enzyme that delivers sulfur to a number of partners involved in Fe-S cluster assembly, tRNA modification or cofactor biosynthesis. Catalyzes the removal of elemental sulfur and selenium atoms from cysteine and selenocysteine to produce alanine. Functions as a sulfur delivery protein for Fe-S cluster synthesis onto IscU, an Fe-S scaffold assembly protein, as well as other S acceptor proteins. Also functions as a selenium delivery protein in the pathway for the biosynthesis of selenophosphate.
  Evidence for the pathway: by sequence model
Member: Cysteine desulfuration protein SufE, gene sufE (ECIAI1_1731), UniProt B7M0N4
  Location: Cytoplasm
  Function: Participates in cysteine desulfuration mediated by SufS. Cysteine desulfuration mobilizes sulfur from L-cysteine to yield L-alanine and constitutes an essential step in sulfur metabolism for biosynthesis of a variety of sulfur-containing biomolecules. Functions as a sulfur acceptor for SufS, by mediating the direct transfer of the sulfur atom from the S-sulfanylcysteine of SufS, an intermediate product of cysteine desulfuration process.
  Evidence for the pathway: by sequence model
Member: Cysteine desulfurase, gene sufS (ECIAI1_1732), UniProt B7M0N5, EC 2.8.1.7, 4.4.1.16
  (sulfur carrier)-H + L-cysteine = (sulfur carrier)-SH + L-alanine [RHEA:43892]
  L-selenocysteine + AH2 = hydrogenselenide + L-alanine + A + H(+) [RHEA:11632]
  Cofactors: pyridoxal 5'-phosphate
  Location: Cytoplasm
  Evidence for the pathway: by sequence model
